Heme biosynthesis
KEGG network variation map nt06011, Homo sapiens
Category: Pathway view; Cofactor/vitamin metabolism

Members
* Heme biosynthesis (N00601): Gly -- ALAS1/2 >> ALAD >> HMBS >> UROS >> UROD >> CPOX >> PPOX >> FECH -> Heme

Diseases
* Porphyria (H01763)

Cross-references
* PATH: hsa00860
* MD: hsa_M00868
